MNXR167111: reaction in the MetaNetX namespace

Reaction: 1-hexadecanoyl-2-(9Z,12Z-octadecadienoyl)-sn-glycero-3-phosphate + CoA = 1-hexadecanoyl-sn-glycero-3-phosphate + (9Z,12Z)-octadecadienoyl-CoA
Mass and charge balanced.
Compounds:
- 1-hexadecanoyl-2-(9Z,12Z-octadecadienoyl)-sn-glycero-3-phosphate (MNXM66477; chebi:72860), C37H67O8P, charge -2, SMILES CCCCC/C=C\C/C=C\CCCCCCCC(=O)O[C@H](COC(=O)CCCCCCCCCCCCCCC)COP(=O)([O-])[O-]
- CoA (MNXM727276; chebi:57287), C21H32N7O16P3S, charge -4, SMILES CC(C)(COP(=O)([O-])OP(=O)([O-])OC[C@H]1O[C@@H](N2C=NC3=C2N=CN=C3N)[C@H](O)[C@@H]1OP(=O)([O-])[O-])[C@@H](O)C(=O)NCCC(=O)NCCS
- 1-hexadecanoyl-sn-glycero-3-phosphate (MNXM732965; chebi:57518), C19H37O7P, charge -2, SMILES CCCCCCCCCCCCCCCC(=O)OC[C@@H](O)COP(=O)([O-])[O-]
- (9Z,12Z)-octadecadienoyl-CoA (MNXM735506; chebi:57383), C39H62N7O17P3S, charge -4, SMILES CCCCC/C=C\C/C=C\CCCCCCCC(=O)SCCNC(=O)CCNC(=O)[C@H](O)C(C)(C)COP(=O)([O-])OP(=O)([O-])OC[C@H]1O[C@@H](N2C=NC3=C2N=CN=C3N)[C@H](O)[C@@H]1OP(=O)([O-])[O-]

The same reaction in each source database:
- Rhea 35911: 1-hexadecanoyl-sn-glycero-3-phosphate + (9Z,12Z)-octadecadienoyl-CoA = 1-hexadecanoyl-2-(9Z,12Z-octadecadienoyl)-sn-glycero-3-phosphate + CoA
